Adenylate kinase isoenzyme 1 (AK1, UniProt P00568)

Organism: Homo sapiens
EC: 2.7.4.3; 2.7.4.6

Reactions catalysed
Adenosine triphosphate + Adenosine monophosphate => 2 Adenosine diphosphate
Adefovir + Adenosine triphosphate => Adefovir Monophosphate + Adenosine diphosphate
Adenosine triphosphate + Deoxyadenosine monophosphate <=> Adenosine diphosphate + dADP
Adefovir => Adefovir Monophosphate
Tenofovir + Adenosine triphosphate => Tenofovir Monophosphate + Adenosine diphosphate

Function
Catalyzes the reversible transfer of the terminal phosphate group between ATP and AMP. Small ubiquitous enzyme involved in energy metabolism and nucleotide synthesis that is essential for maintenance and cell growth.